2-(1'H-indole-3'-carbonyl)thiazole-4-carboxylic acid methyl ester
Rattus norvegicus, Comparative Toxicogenomics Database, MeSH C548651

2-(1'H-indole-3'-carbonyl)thiazole-4-carboxylic acid methyl ester results in increased expression of mRNA:
- Angpt1, Cyp1a1, Flt1, Hif1a, Kdr, Tek, Vegfa, Vegfb (PMID 24475139)

2-(1'H-indole-3'-carbonyl)thiazole-4-carboxylic acid methyl ester results in increased expression of mRNA alternative form:
- Flt1 (PMID 24475139)
